Organism: Desulfovibrio desulfuricans subsp. desulfuricans str. ATCC 27774
Source: RegPrecise 3
Regulator type: Transcription factor
Regulation mode: activator
Size: 14 genes in 8 operons
Method: comparative genomics reconstruction; positions are relative to the first gene's start codon

Regulated operons:
Operon Ddes_1028
  Sites: CGCAAATTTTTCC at -186 (score 4.2); GGAAAAAAATTCC at -119 (score 4.6)
  Ddes_1028: flagellin domain protein
Operon Ddes_1559
  Site: AGCAATTTTTGCC at -23 (score 4)
  Ddes_1559: hypothetical protein
Operon flgE
  Sites: GGAATATTCTGCA at -154 (score 4.2); GGAATGTTTTTCC at -43 (score 4.5)
  flgE (Ddes_2091): Flagellar hook protein FlgE
Operon Ddes_0763
  Site: GGAAAAATTTTCC at -125 (score 4.9)
  Ddes_0763: Conserved hypothetical protein
Operon flgD-flgE
  Sites: GGAAGAAGATGCC at -185 (score 4.3); GGCAAGATATGCC at -65 (score 4.5)
  flgD (Ddes_1260): Flagellar basal-body rod modification protein FlgD
  flgE (Ddes_1261): Flagellar hook protein FlgE
Operon fliK
  Sites: GGCAATACTTGCC at -107 (score 4.5); TGCAGATTATTCC at 1 (score 4.2)
  fliK (Ddes_1259): Flagellar hook-length control protein FliK
Operon Ddes_2002-flgK-flgL-csrA-fliW
  Sites: GGCAGATTCTGCG at -172 (score 4); GGCAGATTCTGCC at -50 (score 4.8)
  Ddes_2002: FlgN family protein
  flgK (Ddes_2001): Flagellar hook-associated protein FlgK
  flgL (Ddes_2000): Flagellar hook-associated protein FlgL
  csrA (Ddes_1999): Carbon storage regulator
  fliW (Ddes_1998): Flagellar assembly factor FliW
Operon fliD-fliS
  Sites: TGCAAAAATTTCA at -243 (score 3.8); GGCAAAAAATGCC at -101 (score 4.6)
  fliD (Ddes_0530): Flagellar hook-associated protein FliD
  fliS (Ddes_0529): Flagellar biosynthesis protein FliS

Regulon: DVU1063 regulon
Biological process: Motility
Regulator family: Fis
Regulator locus tag: Ddes_2381
Regulog: DVU1063 - Desulfovibrionales
